References for The Acyclic Tetrabutylamide (ACTB) Family (TC 2.B.32)

Davis, J.T. (2014). Ion transport: Tipping a cell''s ionic balance. Nat Chem 6: 852-853.
Gale, P.A., J.T. Davis, and R. Quesada. (2017). Anion transport and supramolecular medicinal chemistry. Chem Soc Rev 46: 2497-2519.
Marchal, E., S. Rastogi, A. Thompson, and J.T. Davis. (2014). Influence of B-ring modifications on proton affinity, transmembrane anion transport and anti-cancer properties of synthetic prodigiosenes. Org Biomol Chem 12: 7515-7522.
Martins, J.N., B. Raimundo, A. Rioboo, Y. Folgar-Cameán, J. Montenegro, and N. Basílio. (2023). Photoswitchable Calixarene Activators for Controlled Peptide Transport across Lipid Membranes. J. Am. Chem. Soc. [Epub: Ahead of Print]
Pilato, S., M. Aschi, M. Bazzoni, F. Cester Bonati, G. Cera, S. Moffa, V. Canale, M. Ciulla, A. Secchi, A. Arduini, A. Fontana, and G. Siani. (2021). Calixarene-based artificial ionophores for chloride transport across natural liposomal bilayer: Synthesis, structure-function relationships, and computational study. Biochim. Biophys. Acta. Biomembr 1863: 183667.
Santacroce, P.V., O.A. Okunola, P.Y. Zavalij, and J.T. Davis. (2006). A transmembrane anion transporter selective for nitrate over chloride. Chem Commun (Camb) 3246-3248.
Seganish, J.L., P.V. Santacroce, K.J. Salimian, J.C. Fettinger, P. Zavalij, and J.T. Davis. (2006). Regulating supramolecular function in membranes: calixarenes that enable or inhibit transmembrane Cl- transport. Angew Chem Int Ed Engl 45: 3334-3338.
Sidorov, V., F.W. Kotch, J.L. Kuebler, Y.F. Lam, and J.T. Davis. (2003). Chloride transport across lipid bilayers and transmembrane potential induction by an oligophenoxyacetamide. J. Am. Chem. Soc. 125: 2840-2841.